Organism: Homo sapiens

Regulation collected from pathway and interaction resources:
1. E2F4 (Transcription factor E2F4) regulates transcription of [this gene product] [HTRIdb, JASPAR, PAZAR, DoRothEA confidence C; PMID 17531812]
2. Binding partners, no direction known: MED10 [HINT, SPIKE; PMID 14576168, 15175163, 24882805, 33961781, 35271311, 17145710]; MED17 [HINT, HPRD; PMID 33707221, 33902107, 33958484, 33961781, 35271311, 36201575, 12584197]; MED19 [HINT, SPIKE; PMID 14576168, 15175163, 33961781, 35271311, 17145710]; MED22 [HINT, HPRD; PMID 12584197, 33707221, 33902107, 33958484, 33961781, 35271311, 36201575]; MED27 [HINT, HPRD; PMID 12584197, 33707221, 33902107, 33958484, 35271311, 36201575]; MED28 [HINT, HPRD, HuRI, IntAct; PMID 33707221, 33902107, 33958484, 33961781, 35271311, 36201575, 11591653, 32296183]; MED29 [HINT, SPIKE; PMID 15175163, 33707221, 33958484, 33961781, 35271311, 36201575, 17145710]; MED8 [HINT, HPRD; PMID 12584197, 35271311]; MED9 [HINT, HPRD, SPIKE; PMID 14638676, 15175163, 35271311, 17145710]

Intercellular roles and location: intracellular

Target: MED30
Identifier: Q96HR3
Protein name: Mediator of RNA polymerase II transcription subunit 30